# Inorganic triphosphatase (ygiF, b3054, UniProt P30871)

Organism: Escherichia coli K-12 MG1655
EC: 3.6.1.25
General function: metabolic process
Specific function: Involved in the hydrolysis of the beta-gamma-phosphoanhydride linkage of triphosphate-containing substrates (inorganic or nucleoside-linked). Catalyzes the hydrolysis of inorganic triphosphate (PPPi), which could be cytotoxic because of its high affinity for calcium ion, thereby interfering with calcium signaling. It also hydrolyzes slowly thiamine triphosphatase (ThTP). YgiF is a specific PPPase, but it contributes only marginally to the total PPPase activity in E.coli, where the main enzyme responsible for hydrolysis of PPPi is inorganic pyrophosphatase (PPase).

## Gene Ontology
Function: metabolic process; triphosphatase activity